EXOSC9: pathway-derived functional interactions
Reactome functional interaction network. Organism: Homo sapiens.

- EXOSC9 acts on [catalysis] BMS1, DCAF13, DDX47, DDX49, DDX52, DHX37, EMG1, FBL, FCF1, HEATR1, IMP3, IMP4, KRR1, MPHOSPH10, NOC4L, NOL11, NOL6, NOP14, NOP56, NOP58, PDCD11, PWP2, RCL1, RPS14, RPS2, RPS6, RPS7, RPS9, RRP36, RRP7A, RRP9, SNU13, TBL3, UTP11, UTP14A, UTP15, UTP18, UTP20, UTP25, UTP3, UTP4, UTP6, WDR3, WDR36, WDR43, WDR46, WDR75.
- EXOSC9 inhibits (-) and is acted on by [activation, inhibition] ATF4.
- EXOSC9 is acted on by [activation, same complex, shared input] MTREX.
- EXOSC9 is acted on by [activation, same complex] EXOSC10, EXOSC5.
- EXOSC9 is acted on by [expression control] SRF.
- EXOSC9 is functionally linked, without direction, to [same complex, shared input] DCP1A, DCP2, KHSRP, NCBP1, NCBP2, PABPN1, PAPOLG, PARN, RBM26, RBM27, RBM7, SRRT, TNPO1, XRN1, YTHDC1, YTHDC2, ZC3H18, ZC3H3, ZC3H4, ZCCHC8, ZFC3H1, ZFP36, ZFP36L1.
- EXOSC9 is functionally linked, without direction, to [same complex] C1D, DIS3, EXOSC1, EXOSC2, EXOSC3, EXOSC4, EXOSC6, EXOSC7, EXOSC8, HBS1L, MPHOSPH6, SKIC2, SKIC3, SKIC8, TENT4A, TENT4B, ZCCHC7.